KLRC1
Organism: Homo sapiens
Protein name: NKG2-A/NKG2-B type II integral membrane protein

Ligands in cell-cell communication lists:
HLA-E (HLA class I histocompatibility antigen, alpha chain E): listed by CellChatDB (via LIANA), CellChatDB v2, CellPhoneDB (via LIANA), CellPhoneDB v5, CellTalkDB, ConnectomeDB2025, LRdb, NicheNet v1, NicheNet v2, OmniPath ligrecextra, Ramilowski 2015, connectomeDB2020, iTALK; MHC-I signalling; cell-cell contact; Signaling by HLA; ligand-receptor; plasma membrane ligand; literature supported; stimulation; PMID 24223577, 9486650, 15728498, 18332182, 18448674
HLA-G (HLA class I histocompatibility antigen, alpha chain G): listed by CellTalkDB, Cellinker (via LIANA), ConnectomeDB2025, LIANA consensus, LRdb, NicheNet v1, NicheNet v2, OmniPath ligrecextra, Ramilowski 2015, connectomeDB2020, iTALK; plasma membrane ligand; literature supported; stimulation; PMID 9295021, 9560253, 18332182, 18448674
B2M (Beta-2-microglobulin): listed by CellTalkDB, LIANA consensus, LRdb, NicheNet v2, OmniPath ligrecextra, Ramilowski 2015, iTALK; putative; PMID 32196115, 18448674, 18083576